Organism: Homo sapiens
Source: DisGeNet, disease

Members (4):
COL4A1, EMX2, SHH, SIX3

Category: Schizencephaly